# The Sugarcane Mosaic Virus 6K2 Protein (ScMV-6K2) Family (TC 8.A.236)

Transporter Classification Database family. Class 8: Accessory Factors Involved in Transport; subclass 8.A: Auxiliary transport proteins.

The Sugarcane Mosaic Virus 6K2 Protein (ScMV-6K2) Family Sugarcane mosaic virus (SCMV), one of the main pathogens causing sugarcane mosaic disease, is widespread in sugarcane (Saccharum spp. hybrid) planting areas and causes heavy yield losses. RESPIRATORY BURST OXIDASE HOMOLOG (RBOH) NADPH oxidases and plasma membrane intrinsic proteins (PIPs) have been associated with the response to SCMV infection. Zhang et al. 2023 demonstrated that SCMV infection upregulates the expression of ScRBOHs and the accumulation of hydrogen peroxide (H2O2), which inhibits SCMV replication. All eight sugarcane PIPs (ScPIPs) interacted with SCMV-encoded protein 6K2, whereby two PIP2s (ScPIP2;1 and ScPIP2;4) were verified as capable of H2O2 transport. SCMV-6K2 interacts with ScPIP2;4 via TMS 5 to interfere with the oligomerization of ScPIP2;4, subsequently impairing ScPIP2;4 transport of H2O2.This is the mechanism adopted by SCMV to employ 6K2 to counteract the host resistance mediated by H2O2 to facilitate virus infection, and it provides potential molecular targets for engineering sugarcane resistance against SCMV.